apulose (cpd38094) in ModelSEED biochemistry

formula C5H10O5, charge 0; SMILES O=C(CO)C(O)(CO)CO; InChIKey KNWXMEXZFWGIPP-UHFFFAOYSA-N

Synonyms: 1,3,4-trihydroxy-3-(hydroxymethyl)butan-2-one

MetaCyc CPD-22554; ChEBI 141348

Formed in:
- D-Apiose <=> apulose (rxn54196)
Consumed in:
- ATP + apulose <=> ADP + H+ + apulose 4-phosphate (rxn54201)